Relations of Homo sapiens ZSCAN12 in Comparative Toxicogenomics Database, through Pathway Commons
Gene-to-gene relations here were derived automatically, often by joining two papers through a shared chemical. They need not mean that one gene acts on the other.

ZSCAN12 has its expression controlled by NOG [PMID 27188386].
ZSCAN12 is affected by 5-aza-2'-deoxycytidine [PMID 18448484]; CGP 52608 [PMID 28238834]; N(alpha)-methyl-L-tryptophan [PMID 31054353]; Resveratrol [PMID 23557933]; aflatoxin B1 [PMID 27153756]; benzo[a]pyrene [PMID 27901495]; cisplatin [PMID 27392435]; dorsomorphin [PMID 27188386]; ethyl methanesulfonate [PMID 23649840]; leflunomide [PMID 28988120]; methotrexate [PMID 24449571]; methyl methanesulfonate [PMID 23649840]; methylarsonous acid [PMID 18448484]; ozone [PMID 35430440]; p-chloromercuribenzoic acid [PMID 26272509, 27188386]; silicon dioxide [PMID 25351596]; sodium arsenite [PMID 18448484]; tebuconazole [PMID 30458266]; trichostatin A [PMID 18448484]; valproic acid [PMID 23179753, 26272509, 27188386]; vorinostat [PMID 27188386].
ZSCAN12 is in a complex with RORA.